Id2 network model in insulin signaling, thermogenesis, and adipogenesis pathways
Impaired Thermogenesis and a Molecular Signature for Brown Adipose Tissue in Id2 Null Mice. Peng Zhou, et al. J Diabetes Res. 2016;2016:6785948. PMC4842059, F3

Id2 network model in insulin signaling, thermogenesis, and adipogenesis pathways. A schematized and partial view of the signaling pathway indicating its major downstream targets and factors susceptible to interfering with signaling. Function of ID2 is not necessarily limited to the nucleus []. ↑ or ↓, up- or downregulation of gene expression, respectively, as determined by PCR array analysis in the current study.

Candidate Homo sapiens genes, from OCR of the figure and alias matching: BMP4, ID2, LIPE, FASN, PPARA, NCOA2, PRDM16, RXRA, TWIST1, UCP1
Candidate Mus musculus genes, from OCR of the figure and alias matching: Bmp4, Id2, Lipe, Fasn, Ppara, Ncoa2, Prdm16, Rxra, nr, Twist1, Ucp1
